# LNX2 (ligand of numb-protein X 2)

Organism: Homo sapiens
Source: UbiBrowser, known E3 ligase substrates

E3 family: RING

Substrates (2):
- GJD2 (gap junction protein delta 2): E3 ubiquitin ligases LNX1 and LNX2 localize at neuronal gap junctions formed by connexin36 in rodent brain and molecularly interact with connexin36; PMID 30295974
- NUMB (NUMB endocytic adaptor protein): Moreover we have demonstrated the ubiquitination of cell fate determinant protein, Numb by LNX2; PMID 26451611
